Pathway: lipoprotein biosynthesis (diacylglyceryl transfer)
Organism: Hydrogenovibrio crunogenus (strain DSM 25203 / XCL-2) (Thiomicrospira crunogena)

Class: Protein modification

Member: Phosphatidylglycerol--prolipoprotein diacylglyceryl transferase, gene lgt (Tcr_0571), UniProt Q31I56, EC 2.5.1.145
  L-cysteinyl-[prolipoprotein] + a 1,2-diacyl-sn-glycero-3-phospho-(1'-sn-glycerol) = an S-1,2-diacyl-sn-glyceryl-L-cysteinyl-[prolipoprotein] + sn-glycerol 1-phosphate + H(+) [RHEA:56712]
  Location: Cell inner membrane; Multi-pass membrane protein
  Evidence for the pathway: by sequence model
